DSG4
Type: protein
Organism: Homo sapiens
Identifier: Q86SJ6
Protein name: Desmoglein-4

Curated causal relations that act on it:
1. FOXN1 (Forkhead box protein N1) represses the expression of DSG4 by transcriptional regulation (indirect).
  Evidence (PMID 19683850; Homo sapiens, HaCaT cell): we studied the transcriptional regulation of DSG4 by transcription factors/pathways that are known regulators of hair keratin or KAP expression. We show that HOXC13, LEF1 and FOXN1 repress DSG4 transcription and provide in vitro and in vivo evidence correlating the Notch pathway with the activation and/or maintenance of DSG4 expression in the hair follicle.
2. HOXC13 (Homeobox protein Hox-C13) represses the expression of DSG4 by transcriptional regulation (indirect).
  Evidence (PMID 19683850; Homo sapiens, HaCaT cell): we studied the transcriptional regulation of DSG4 by transcription factors/pathways that are known regulators of hair keratin or KAP expression. We show that HOXC13, LEF1 and FOXN1 repress DSG4 transcription and provide in vitro and in vivo evidence correlating the Notch pathway with the activation and/or maintenance of DSG4 expression in the hair follicle.
3. LEF1 (Lymphoid enhancer-binding factor 1) represses the expression of DSG4 by transcriptional regulation (indirect).
  Evidence (PMID 19683850; Homo sapiens, HaCaT cell): we studied the transcriptional regulation of DSG4 by transcription factors/pathways that are known regulators of hair keratin or KAP expression. We show that HOXC13, LEF1 and FOXN1 repress DSG4 transcription and provide in vitro and in vivo evidence correlating the Notch pathway with the activation and/or maintenance of DSG4 expression in the hair follicle.